2-deoxyglucose-6-phosphatase
Rhea reaction RHEA:22236

Enzyme classification: EC 3.1.3.68, 2-deoxyglucose-6-phosphatase
Equation: 2-deoxy-D-glucose 6-phosphate + H2O = 2-deoxy-D-glucose + phosphate
Participants:
- 2-deoxy-D-glucose 6-phosphate [2-deoxy-D-glucopyranose 6-phosphate(2−)]: CHEBI:84760; formula C6H11O8P, charge -2; SMILES O=P([O-])([O-])OC[C@H]1OC(O)C[C@@H](O)[C@@H]1O
- H2O [water]: CHEBI:15377; formula H2O, charge 0; SMILES O
- 2-deoxy-D-glucose [2-deoxy-D-glucopyranose]: CHEBI:84755; formula C6H12O5, charge 0; SMILES OC[C@H]1OC(O)C[C@@H](O)[C@@H]1O
- phosphate [hydrogenphosphate]: CHEBI:43474; formula HO4P, charge -2; SMILES O=P([O-])([O-])O
Reaction SMILES (left to right): O=P([O-])([O-])OC[C@H]1OC(O)C[C@@H](O)[C@@H]1O.[H]O[H]>>OC[C@H]1OC(O)C[C@@H](O)[C@@H]1O.O=P([O-])([O-])O
Status: approved, chemically balanced.
Gene Ontology function: GO:0003850 2-deoxyglucose-6-phosphatase activity
Cross-references: EcoCyc 3.1.3.68-RXN; MetaCyc 3.1.3.68-RXN; KEGG R02587

Enzymes curated in Swiss-Prot (5 proteins, 4 organisms):
- Arabidopsis thaliana (Mouse-ear cress): SGPP, 2-deoxyglucose-6-phosphatase (Q9ZVJ5; physiological direction left-to-right; experimental; PMID:23179445)
- Escherichia coli (strain K12): hxpB, Hexitol phosphatase B (P77247; experimental; PMID:16990279)
- Saccharomyces cerevisiae (strain ATCC 204508 / S288c) (Baker's yeast): DOG2, 2-deoxyglucose-6-phosphate phosphatase 2 (P38773; experimental; PMID:8553694); DOG1, 2-deoxyglucose-6-phosphate phosphatase 1 (P38774; experimental; PMID:8553694)
- Escherichia coli O157:H7: hxpB, Hexitol phosphatase B (Q7ADF8; by similarity)

Literature: PMID:16990279, PMID:8590459, PMID:8553694
